A biochemical reaction

## Equation
Isomaltose + H2O <=> beta-D-Glucose + D-Glucose

## Compounds
H2O (C00001, H2O)
D-Glucose (C00031, C6H12O6)
beta-D-Glucose (C00221, C6H12O6)
Isomaltose (C00252, C12H22O11)

## Substrate-product pairs
D-Glucose / Isomaltose (RC00059)

Name of this reaction: isomaltose 6-alpha-glucohydrolase (configuration-inverting)
KEGG reaction R11791

## Enzymes
isomaltose glucohydrolase (EC 3.2.1.205)

## Orthologs
isomaltose glucohydrolase (K22308)

## Cross-references
RHEA: 52755
